EC 3.2.1.15: polygalacturonase (BRENDA) (part 10 of 10)
Reaction: Random hydrolysis of (1->4)-alpha-D-galactosiduronic linkages in pectate and other galacturonans

Protein in Aspergillus giganteus CCT 3232: studied in [Pedrolli 2008]
Substrates and products in Aspergillus giganteus CCT 3232: citrus pectin + H2O -> ? [Pedrolli 2008]; no activity with glucose, sugarcane bagasse, oat bran and wheat bran [Pedrolli 2008]; polygalacturonic acid + H2O -> ? [Pedrolli 2008]

Protein in Trichoderma harzianum CECT 2413: studied in [Mohamed 2006]
Substrates and products in Trichoderma harzianum CECT 2413: very low activity toward non-pectic polysaccharides [Mohamed 2006]; pectin + H2O -> ? (citrus pectin, apple pectin and amylopectin, hydrolysis of different pectins is decreased with increasing of degree of esterification) [Mohamed 2006]; polygalacturonic acid + H2O -> ? [Mohamed 2006]

Protein in Carica papaya: Q96549 (cultivar Golden) [Fabi 2009]
Expression in Carica papaya: up-regulated (endopolygalacturonase is up-regulated during ripening) [Fabi 2009]
Source tissue in Carica papaya: fruit [Fabi 2009]
Names used in Carica papaya: endopolygalacturonase [Fabi 2009]

Protein in Penicillium oxalicum SX6: isolated from acidic wastewater sample (pH 3.0) collected from a tin mine in Yunnan province, China [Tu 2014]
Natural substrates and products in Penicillium oxalicum SX6: the enzyme is a bifunctional protein that has both pectin methylesterase, EC 3.1.1.11, and polygalacturonase activities, EC 3.2.1.15 and EC 3.2.1.67, the ratio of pectin methylesterase activity to polygalacturonase activity is about 1:4 [Tu 2014]
Substrates and products in Penicillium oxalicum SX6: pectin + H2O -> ? (citrus pectin) [Tu 2014]; polygalacturonic acid + H2O -> ? [Tu 2014]

Protein in Achaetomium sp. Xz-8 Xz8: S5MK25 (isolated from a desert sand sample of Ningxia, China, gene pg I) [Tu 2013]
Substrates and products in Achaetomium sp. Xz-8 Xz8: endo-PG I is a polygalacturonase of endo-type [Tu 2013]; pectin + H2O -> ? (citrus pectin) [Tu 2013]; polygalacturonic acid + H2O -> digalacturonic acid + galacturonic acid + trigalacturonic acid [Tu 2013]

Protein in Aspergillus aculeatus ATCC16872: studied in [Abdulrachman 2017]
Substrates and products in Aspergillus aculeatus ATCC16872: citrus pectin + H2O -> D-(+)-galacturonic acid + ? (25% activity with 6-7% esterified pectin and 22% activity with 55-70% esterified pectin, compared to polygalacturonate) [Abdulrachman 2017]; the enzyme shows no non-specific hydrolysis activity against Avicel, soluble starch or carboxymethyl cellulose [Abdulrachman 2017]; polygalacturonate + H2O -> oligogalacturonates (100% activity) [Abdulrachman 2017]

Protein in Penicillium sp. 'occitanis' CT1: studied in [Tounsi 2016]
Substrates and products in Penicillium sp. 'occitanis' CT1: apple pectin + H2O -> ? (47.25% activity compared to polygalacturonate) [Tounsi 2016]; citrus pectin + H2O -> ? (28% esterified citrus pectin is hydrolyzed with 52.5% activity compared to polygalacturonate, 75% esterified citrus pectin is hydrolyzed with 29.75% activity compared to polygalacturonate, and 90% esterified citrus pectin is hydrolyzed with 17.5% activity compared to polygalacturonate) [Tounsi 2016]; polygalacturonate + H2O -> tetragalacturonate + trigalacturonate (very high specific activity (100% activity)) [Tounsi 2016]

Protein in Botrytis cinerea Pers.: Pers. [Schejter 1988]
Natural substrates and products in Botrytis cinerea Pers.: the enzyme is involved in the rotting and maceration of fresh fruit and vegetables [Schejter 1988]
Substrates and products in Botrytis cinerea Pers.: polygalacturonate + H2O -> oligogalacturonates [Schejter 1988]

Protein in Colletotrichum lindemuthianum: studied in [Cervone 1987]
Substrates and products in Colletotrichum lindemuthianum: polygalacturonate + H2O -> oligogalacturonates [Cervone 1987]
Inhibitors (-) in Colletotrichum lindemuthianum: polygalacturonase-inhibiting protein (from Phaseolus vulgaris, purification of the inhibitor from hypocotyl) [Cervone 1987]

Protein in Rhizomucor pusillus QM 346: QM 346 [Foda 1984]
Substrates and products in Rhizomucor pusillus QM 346: pectin + H2O -> ? (highly esterified) [Foda 1984]; polygalacturonate + H2O -> oligogalacturonates [Foda 1984]

Protein in Bacillus sp. (in: Bacteria) No. P-4-N: No. P-4-N [Horikoshi 1972]
Substrates and products in Bacillus sp. (in: Bacteria) No. P-4-N: pectic acid + H2O -> galacturonic acid oligomers [Horikoshi 1972]; polygalacturonate + H2O -> oligogalacturonates (product: liberation of digalacturonic acid, trigalacturonic acid and tetragalacturonic acid after 10 min. After 2 h, tetragalacturonic acid disappears with concomitant accumulation of galacturonate) [Horikoshi 1972]

Protein in Diaporthe ambigua / Diplodia seriata: studied in [Oelofse 2006]
Inhibitors (-) in Diaporthe ambigua / Diplodia seriata: apple polygalacturonase inhibiting protein 1 (expressed in transgenic tobacco inhibits polygalacturonases) [Oelofse 2006]
Names used in Diaporthe ambigua / Diplodia seriata: polygalacturonase inhibiting protein 1 [Oelofse 2006]

Protein in Aspergillus sp. N12: studied in [Mendes de Freitas 2006]
Substrates and products in Aspergillus sp. N12: wheat bran or wheat bran/orange bagasse mixture, endo-Pg production is highest in wheat bran/orange bagasse mixture [Mendes de Freitas 2006]; pectin + H2O -> ? (citrus pectin) [Mendes de Freitas 2006]

Protein in Monascus sp. (in: Fungi) N8: studied in [Mendes de Freitas 2006]
Substrates and products in Monascus sp. (in: Fungi) N8: wheat bran or wheat bran/orange bagasse mixture, endo-Pg production is higher in wheat bran/orange bagasse mixture [Mendes de Freitas 2006]; pectin + H2O -> ? (citrus pectin) [Mendes de Freitas 2006]

Protein in Amylomyces rouxii NRRL 1894: studied in [Saad 2007]
Substrates and products in Amylomyces rouxii NRRL 1894: pectin + H2O -> ? (citrus pectin, hydrolysis decreases with increasing of degrees of esterification) [Saad 2007]; polygalacturonic acid + H2O -> oligogalacturonates (product: oligosaccharides with various polymerization degrees between 1 and 4) [Saad 2007]

Protein in Mucor ramosissimus URM 3087: studied in [Marques 2006]
Substrates and products in Mucor ramosissimus URM 3087: pectin + H2O -> oligogalacturonides (pectin from citrus or Palicourea marcgravii, more active upon pectic substrates with a low degree of methyl esterification. The enzyme itself and the products of its action on the pectic fraction of Palicourea marcgravii elicite the production of defensive compounds in the leaves of the plant) [Marques 2006]; polygalacturonic acid + H2O -> ? [Marques 2006]

Protein in Rhizopus arrhizus 99-880: strain 99880 [Mertens 2008]; studied in [Mertens 2011]
Substrates and products in Rhizopus arrhizus 99-880: polygalacturonic acid + H2O -> ? [Mertens 2008]

Protein in Trichoderma harzianum T34: studied in [Moran-Diez 2009]
Natural substrates and products in Trichoderma harzianum T34: pectin + H2O -> ? [Moran-Diez 2009]; polygalacturonate + H2O -> oligogalacturonates [Moran-Diez 2009]

Protein in Aspergillus niger SC323: A0A0B4UL66 [Zhou 2015]
Substrates and products in Aspergillus niger SC323: pectin + H2O -> galacturonic acid + digalacturonic acid + trigalacturonic acid [Zhou 2015]; polygalacturonate + H2O -> oligogalacturonates [Zhou 2015]

Protein in Trichoderma reesei QM9414: QM9414 [Markovic 1985]
Substrates and products in Trichoderma reesei QM9414: polygalacturonate + H2O -> oligogalacturonates [Markovic 1985]

Protein in Verticillium albo-atrum: studied in [Schejter 1988]
Substrates and products in Verticillium albo-atrum: polygalacturonate + H2O -> oligogalacturonates [Schejter 1988]

Protein in Solanum lycopersicum Mill.: Mill. [Sheehy 1987]
Substrates and products in Solanum lycopersicum Mill.: polygalacturonate + H2O -> oligogalacturonates [Sheehy 1987]

Protein in Kluyveromyces wickerhamii: studied in [Sakai 1984a]
Substrates and products in Kluyveromyces wickerhamii: polygalacturonate + H2O -> oligogalacturonates [Sakai 1984a]

Protein in Aspergillus aureus / Bacillus pumilus / Bacterium aroideae / Clostridium felsineum / Ophiostoma ulmi / Paecilomyces fulvus / Verticillium dahliae: studied in [Deuel 1958]
Substrates and products in Aspergillus aureus / Bacillus pumilus / Bacterium aroideae / Clostridium felsineum / Ophiostoma ulmi / Paecilomyces fulvus / Verticillium dahliae: polygalacturonate + H2O -> oligogalacturonates [Deuel 1958]

Protein in Saccharomyces cerevisiae SSM52: SSM52 [Hirose 1999]
Substrates and products in Saccharomyces cerevisiae SSM52: polygalacturonate + H2O -> oligogalacturonates [Hirose 1999]

Protein in Saccharomyces cerevisiae IM1-8b: IM1-8b [Blanco 1998]
Substrates and products in Saccharomyces cerevisiae IM1-8b: polygalacturonate + H2O -> oligogalacturonates [Blanco 1998]

Protein in Saccharomyces cerevisiae CECT1389: CECT1389 [Blanco 1994]
Substrates and products in Saccharomyces cerevisiae CECT1389: polygalacturonate + H2O -> oligogalacturonates [Blanco 1994]

Protein in Aspergillus niger RH5344: RH5344 [Ruttkowski 1991]
Substrates and products in Aspergillus niger RH5344: polygalacturonate + H2O -> oligogalacturonates [Ruttkowski 1991]

Protein in Fusarium verticillioides NCIM 1276: studied in [Niture 2001, Niture 2004]
Substrates and products in Fusarium verticillioides NCIM 1276: polygalacturonate + H2O -> ? [Niture 2001, Niture 2004]

Protein in Thermothelomyces heterothallicus Apinis: Apinis [Kaur 2004]
Substrates and products in Thermothelomyces heterothallicus Apinis: pectin + H2O -> ? [Kaur 2004]

Protein in Naganishia liquefaciens N6: studied in [Abe 2006]
Substrates and products in Naganishia liquefaciens N6: polygalacturonate + H2O -> ? [Abe 2006]

Protein in Rhizopus arrhizus NBRC 4707: NBRC 4707 [Saito 2004]
Substrates and products in Rhizopus arrhizus NBRC 4707: polygalacturonate + H2O -> oligogalacturonides [Saito 2004]

Protein in Aspergillus luchuensis IFO 4308: studied in [Voget 2006]
Substrates and products in Aspergillus luchuensis IFO 4308: polygalacturonic acid + H2O -> ? [Voget 2006]

Protein in Saccharomyces cerevisiae L2323: studied in [van Wyk 2010]
Natural substrates and products in Saccharomyces cerevisiae L2323: polygalacturonate + H2O -> oligogalacturonates [van Wyk 2010]

Protein in Kluyveromyces marxianus CECT1043: EPG1 (Q6TA03) [Sieiro 2009]
Substrates and products in Kluyveromyces marxianus CECT1043: polygalacturonate + H2O -> oligogalacturonates [Sieiro 2009]

Protein in Ralstonia solanacearum ToUdk2: PehA [Schacht 2011]
Natural substrates and products in Ralstonia solanacearum ToUdk2: isozyme specific PG activity in wild-type and non-virulent phenotype conversion mutant and cleavage mode, overview [Schacht 2011]

Protein in Saccharomyces cerevisiae BY4742: PGU1 (P47180) (gene PGU1) [Eschstruth 2011]
Substrates and products in Saccharomyces cerevisiae BY4742: polygalacturonic acid + H2O -> galacturonic acid + ? [Eschstruth 2011]

Protein in Saccharomyces paradoxus RO88: PGU1 (F5B9B9) (gene PGU1) [Eschstruth 2011]
Substrates and products in Saccharomyces paradoxus RO88: polygalacturonic acid + H2O -> galacturonic acid + ? [Eschstruth 2011]

Protein in Aspergillus foetidus NCIM 514: studied in [Yannam 2014]
Natural substrates and products in Aspergillus foetidus NCIM 514: pectin + H2O -> ? (mango peel pectin) [Yannam 2014]

Protein in Musa acuminata Kadali: studied in [Gayathri 2014]
Substrates and products in Musa acuminata Kadali: polygalacturonic acid + H2O -> ? [Gayathri 2014]

Protein in Aspergillus niger RBF96: studied in [Dushyantha 2014]
Natural substrates and products in Aspergillus niger RBF96: pectin + H2O -> ? (citrus or apple pectin) [Dushyantha 2014]

Protein in Aspergillus fumigatus MTCC 2584: studied in [Anand 2016]
Substrates and products in Aspergillus fumigatus MTCC 2584: polygalacturonate + H2O -> galacturonate [Anand 2016]

Protein in Trichoderma virens I10: studied in [Sarrocco 2017]
Natural substrates and products in Trichoderma virens I10: polygalacturonate + H2O -> oligogalacturonates [Sarrocco 2017]

Substrates and products in Aspergillus niger 71: polygalacturonate + H2O -> oligogalacturonates [Lobarzewski 1985]

Protein in Pyricularia oryzae P2-R: studied in [Mori 2008]

Protein in Penicillium sp. SPC-F 20: studied in [Mathew 2008]

Protein in Xanthomonas campestris pv. campestris Xc17: studied in [Hsiao 2008]

Protein in Botrytis cinerea B05-10: studied in [Farina 2009]

Protein in Aspergillus niger SA6: studied in [Buga 2010a, Buga 2010b]

Protein in Aspergillus niger T0005/007-2: studied in [Hendges 2011]

Protein in Thermoascus aurantiacus CBMAI756: studied in [Da Silva Martins 2012]

Protein in Colletotrichum lupini SHK78813 / Fusarium verticillioides 62264: studied in [Benedetti 2013]

References:
[Lobarzewski 1985] Lobarzewski, J.; Fiedurek, J.; Ginalska, G.; Wolski, T. New matrices for the purification of pectinases by affinity chromatography (1985), Biochem. Biophys. Res. Commun., 131, 666-674.
[Markovic 1985] Markovic, O.; Slezarik, A.; Labudova, I. Purification and characterization of pectinesterase and polygalacturonase from Trichoderma reesei (1985), FEMS Microbiol. Lett., 27, 267-271.
[Schejter 1988] Schejter, A.; Marcus, L. Isozymes of pectinesterase and polygalacturonase from Botrytis cinerea Pers. (1988), Methods Enzymol., 161, 366-373.
[Cervone 1987] Cervone, F.; de Lorenzo, G.; Degra, L.; Salvi, G.; Bergami, M. Purification and characterization of a polygalacturonase-inhibiting protein from Phaseolus vulgaris L. (1987), Plant Physiol., 85, 631-637.
[Sheehy 1987] Sheehy, R.E.; Pearson, J.; Brady, C.J.; Hiatt, W.R. Molecular characterization of tomato fruit polygalacturonase (1987), Mol. Gen. Genet., 208, 30-36.
[Foda 1984] Foda, M.S.; Rizk, I.R.S.; Gibriel, A.Y.; Basha, S.I. Biochemical properties of polygalacturonase, produced by Aspergillus aculeatus and Mucor pusillus (1984), Zentralbl. Mikrobiol., 139, 463-469.
[Sakai 1984a] Sakai, T.; Okushima, M.; Yoshitake, S. Purification, crystallization and some properties of endopolygalacturonase from Kluyveromyces fragilis (1984), Agric. Biol. Chem., 48, 1951-1961.
[Horikoshi 1972] Horikoshi, K. Production of alkaline enzymes by alkalophilic microorganisms (1972), Agric. Biol. Chem., 36, 285-293.
[Deuel 1958] Deuel, H.; Stutz, E. Pectic substances and pectic enzymes (1958), Adv. Enzymol. Relat. Subj. Biochem., 20, 341-382.
[Hirose 1999] Hirose, N.; Kishida, M.; Kawasaki, H.; Sakai, T. Purification and characterization of an endo-polygalacturonase from a mutant of Saccharomyces cerevisiae (1999), Biosci. Biotechnol. Biochem., 63, 1100-1103.
[Blanco 1998] Blanco, P.; Sieiro, N.M.; Reboredo, N.M.; Villa, T.G. Cloning, molecular characterization, and expression of an endo-polygalacturonase-encoding gene from Saccharomyces cerevisiae IM1-8b (1998), FEMS Microbiol. Lett., 164, 249-255.
[Blanco 1994] Blanco, P.; Sieiro, C.; Diaz, A.; Villa, T.G. Production and partial characterization of an endopolygalacturonase from Saccharomyces cerevisiae (1994), Can. J. Microbiol., 40, 974-977.
[Ruttkowski 1991] Ruttkowski, E.; Khanh, N.Q.; Wientjes, F.J.; Gottschalk, M. Characterization of a polygalacturonase gene of Aspergillus niger RH5344 (1991), Mol. Microbiol., 5, 1353-1361.
[Niture 2001] Niture, S.K.; Pant, A.; Kumar, A.R. Active site characterization of the single endo-polygalacturonase produced by Fusarium moniliforme NCIM 1276 (2001), Eur. J. Biochem., 268, 832-840.
[Kaur 2004] Kaur, G.; Kumar, S.; Satyanarayana, T. Production, characterization and application of a thermostable polygalacturonase of a thermophilic mould Sporotrichum thermophils Apinis (2004), Biores. Technol., 94, 239-243.
[Abe 2006] Abe, F.; Minegishi, H.; Miura, T.; Nagahama, T.; Usami, R.; Horikoshi, K. Characterization of cold- and high-pressure-active polygalacturonases from a deep-sea yeast, Cryptococcus liquefaciens strain N6 (2006), Biosci. Biotechnol. Biochem., 70, 296-299.
[Niture 2004] Niture, S.K.; Pant, A. Purification and biochemical characterization of polygalacturonase II produced in semi-solid medium by a strain of Fusarium moniliforme (2004), Microbiol. Res., 159, 305-314.
[Saito 2004] Saito, K.; Takakuwa, N.; Oda, Y. Purification of the extracellular pectinolytic enzyme from the fungus Rhizopus oryzae NBRC 4707 (2004), Microbiol. Res., 159, 83-86.
[Oelofse 2006] Oelofse, D.; Dubery, I.A.; Meyer, R.; et.al. Apple polygalacturonase inhibiting protein 1 expressed in transgenic tobacco inhibits polygalacturonases from fungal pathogens of apple and the anthracnose pathogen of lupins (2006), Phytochemistry, 67, 255-263.
[Pedrolli 2008] Pedrolli, D.B.; Gomes, E.; Monti, R.; Carmona, E.C. Studies on productivity and characterization of polygalacturonase from Aspergillus giganteus submerged culture using citrus pectin and orange waste (2008), Appl. Biochem. Biotechnol., 144, 191-200.
[Voget 2006] Voget, C.E.; Vita, C.E.; Contreras Esquivel, J.C. One-step concentration and partial purification of Aspergillus kawachii non-acidic polygalacturonases by adsorption to glass fiber microfilters (2006), Biotechnol. Lett., 28, 233-239.
[Mendes de Freitas 2006] Mendes de Freitas, P.; Martin, N.; Silva, D.; da Silva, R.; Gomes, E. Production and partial characterization of polygalacturonases produced by thermophilic Monascus sp N8 and by thermotolerant Aspergillus sp N12 on solid-state fermentation (2006), Braz. J. Microbiol., 37, 302-306.
[Saad 2007] Saad, N.; Briand, M.; Gardarin, C.; Briand, Y.; Michaud, P. Production, purification and characterization of an endopolygalacturonase from Mucor rouxii NRRL 1894 (2007), Enzyme Microb. Technol., 41, 800-805.
[Mori 2008] Mori, T.; Jung, H.Y.; Maejima, K.; Hirata, H.; Himeno, M.; Hamamoto, H.; Namba, S. Magnaporthe oryzae endopolygalacturonase homolog correlates with density-dependent conidial germination (2008), FEMS Microbiol. Lett., 280, 182-188.
[Mohamed 2006] Mohamed, S.A.; Farid, N.M.; Hossiny, E.N.; Bassuiny, R.I. Biochemical characterization of an extracellular polygalacturonase from Trichoderma harzianum (2006), J. Biotechnol., 127, 54-64.
[Marques 2006] Marques, M.R.; Buckeridge, M.S.; Braga, M.R.; Dietrich, S.M. Characterization of an extracellular endopolygalacturonase from the saprobe Mucor ramosissimus Samutsevitsch and its action as trigger of defensive response in tropical plants (2006), Mycopathologia, 162, 337-346.
[Mertens 2008] Mertens, J.A.; Burdick, R.C.; Rooney, A.P. Identification, biochemical characterization, and evolution of the Rhizopus oryzae 99-880 polygalacturonase gene family (2008), Fungal Genet. Biol., 45, 1616-1624.
[Mathew 2008] Mathew, A.; Eldo, A.N.; Molly, A.G. Optimization of culture conditions for the production of thermostable polygalacturonase by Penicillium SPC-F 20 (2008), J. Ind. Microbiol. Biotechnol., 35, 1001-1005.
[Hsiao 2008] Hsiao, Y.M.; Zheng, M.H.; Hu, R.M.; Yang, T.C.; Tseng, Y.H. Regulation of the pehA gene encoding the major polygalacturonase of Xanthomonas campestris by Clp and RpfF (2008), Microbiology, 154, 705-713.
[Farina 2009] Farina, A.; Rocchi, V.; Janni, M.; Benedettelli, S.; De Lorenzo, G.; DOvidio, R. The bean polygalacturonase-inhibiting protein 2 (PvPGIP2) is highly conserved in common bean (Phaseolus vulgaris L.) germplasm and related species (2009), Theor. Appl. Genet., 118, 1371-1379.
[van Wyk 2010] van Wyk, H.; Divol, B. Recovery of endo-polygalacturonase activity in wine yeast and its effect on wine aroma (2010), FEMS Yeast Res., 10, 58-71.
[Sieiro 2009] Sieiro, C.; Sestelo, A.B.; Villa, T.G. Cloning, characterization, and functional analysis of the EPG1-2 gene: a new allele coding for an endopolygalacturonase in Kluyveromyces marxianus (2009), J. Agric. Food Chem., 57, 8921-8926.
[Moran-Diez 2009] Moran-Diez, E.; Hermosa, R.; Ambrosino, P.; Cardoza, R.E.; Gutierrez, S.; Lorito, M.; Monte, E. The ThPG1 endopolygalacturonase is required for the trichoderma harzianum-plant beneficial interaction (2009), Mol. Plant Microbe Interact., 22, 1021-1031.
[Fabi 2009] Fabi, J.; Lajolo, F.; Nascimento, J. Cloning and characterization of transcripts differentially expressed in the pulp of ripening papaya (2009), Sci. Hortic., 121, 159-165.
[Buga 2010a] Buga, M.; Ibrahim, S.; Nok, A. Physico-chemical characteristics of immobilized polygalacturonase from Aspergillus niger (SA6) (2010), Afr. J. Biotechnol., 9, 8934-8943.
[Buga 2010b] Buga, M.; Ibrahim, S.; Nok, A. Partially purified polygalacturonase from Aspergillus niger (SA6) (2010), Afr. J. Biotechnol., 9, 8944-8954.
[Schacht 2011] Schacht, T.; Unger, C.; Pich, A.; Wydra, K. Endo- and exopolygalacturonases of Ralstonia solanacearum are inhibited by polygalacturonase-inhibiting protein (PGIP) activity in tomato stem extracts (2011), Plant Physiol. Biochem., 49, 377-387.
[Eschstruth 2011] Eschstruth, A.; Divol, B. Comparative characterization of endo-polygalacturonase (Pgu1) from Saccharomyces cerevisiae and Saccharomyces paradoxus under winemaking conditions (2011), Appl. Microbiol. Biotechnol., 91, 623-634.
[Hendges 2011] Hendges, D.; Montanari, Q.; Malvessi, E.; Silveira, M. Production and characterization of endo-polygalacturonase from Aspergillus niger in solid-state fermentation in double-surface bioreactor (2011), Braz. Arch. Biol. Technol., 54, 253-258.
[Mertens 2011] Mertens, J.A.; Bowman, M.J. Expression and characterization of fifteen Rhizopus oryzae 99-880 polygalacturonase enzymes in Pichia pastoris (2011), Curr. Microbiol., 62, 1173-1178.
[Da Silva Martins 2012] Da Silva Martins, E.; Leite, R.; Da Silva, R.; Gomes, E. Production and characterization of polygalacturonase from thermophilic Thermoascus aurantiacus on submerged fermentation (2012), Ann. Microbiol., 62, 1199-1205.
[Tu 2014] Tu, T.; Bai, Y.; Luo, H.; Ma, R.; Wang, Y.; Shi, P.; Yang, P.; Meng, K.; Yao, B. A novel bifunctional pectinase from Penicillium oxalicum SX6 with separate pectin methylesterase and polygalacturonase catalytic domains (2014), Appl. Microbiol. Biotechnol., 98, 5019-5028.
[Tu 2013] Tu, T.; Meng, K.; Bai, Y.; Shi, P.; Luo, H.; Wang, Y.; Yang, P.; Zhang, Y.; Zhang, W.; Yao, B. High-yield production of a low-temperature-active polygalacturonase for papaya juice clarification (2013), Food Chem., 141, 2974-2981.
[Yannam 2014] Yannam, S.; Shetty, P.; Obulum, V. Optimization, purification and characterization of polygalacturonase from mango peel waste produced by Aspergillus foetidus (2014), Food Technol. Biotechnol., 52, 359-367.
[Gayathri 2014] Gayathri, T.; Nair, A. Isolation, purification and characterisation of polygalacturonase from ripened banana (Musa acuminata cv. Kadali) (2014), Int. J. Food Sci. Technol., 49, 429-434.
[Dushyantha 2014] Dushyantha, D.; Jagadeesh, K.; Krishnaraj, P.; Patil, C. Purification and kinetic studies of polygalacturonase from Aspergillus niger RBF96 (2014), J. Pure Appl. Microbiol., 8, 2389-2394.
[Benedetti 2013] Benedetti, M.; Andreani, F.; Leggio, C.; Galantini, L.; Di Matteo, A.; Pavel, N.V.; De Lorenzo, G.; Cervone, F.; Federici, L.; Sicilia, F. A single amino-acid substitution allows endo-polygalacturonase of Fusarium verticillioides to acquire recognition by PGIP2 from Phaseolus vulgaris (2013), PLoS ONE, 8, e80610.
[Anand 2016] Anand, G.; Yadav, S.; Yadav, D. Purification and characterization of polygalacturonase from Aspergillus fumigatus MTCC 2584 and elucidating its application in retting of Crotalaria juncea fiber (2016), 3 Biotech, 6, 201 .
[Abdulrachman 2017] Abdulrachman, D.; Thongkred, P.; Kocharin, K.; Nakpathom, M.; Somboon, B.; Narumol, N.; Champreda, V.; Eurwilaichitr, L.; Suwanto, A.; Nimchua, T.; Chantasingh, D. Heterologous expression of Aspergillus aculeatus endo-polygalacturonase in Pichia pastoris by high cell density fermentation and its application in textile scouring (2017), BMC Biotechnol., 17, 15 .
[Zhou 2015] Zhou, H.; Li, X.; Guo, M.; Xu, Q.; Cao, Y.; Qiao, D.; Cao, Y.; Xu, H. Secretory expression and characterization of an acidic endo-polygalacturonase gene from Aspergillus niger SC323 in Saccharomyces cerevisiae (2015), J. Microbiol. Biotechnol., 25, 999-1006 .
[Tounsi 2016] Tounsi, H.; Hadj Sassi, A.; Ben Romdhane, Z.; Lajnef, M.; Dupuy, J.; Lapaillerie, D.; Lomenech, A.; Bonneu, M.; Gargouri, A.; Hadj-Taieb, N. Catalytic properties of a highly thermoactive polygalacturonase from the mesophilic fungus Penicillium occitanis and use in juice clarification (2016), J. Mol. Catal. B, 127, 56-66 .
[Sarrocco 2017] Sarrocco, S.; Matarese, F.; Baroncelli, R.; Vannacci, G.; Seidl-Seiboth, V.; Kubicek, C.P.; Vergara, M. The constitutive endopolygalacturonase TvPG2 regulates the induction of plant systemic resistance by Trichoderma virens (2017), Phytopathology, 107, 537-544 .